# gamma-Linolenoyl-CoA
KEGG compound C03035
Also called: (6Z,9Z,12Z)-Octadecatrienoyl-CoA

## Properties
Formula: C39H64N7O17P3S
Exact mass: 1027.3292
Mol weight: 1027.95

## Reactions
Linoleoyl-CoA + 2 Ferrocytochrome b5 + Oxygen + 2 H+ <=> gamma-Linolenoyl-CoA + 2 Ferricytochrome b5 + 2 H2O (R03814, EC 1.14.19.3)
gamma-Linolenoyl-CoA + H2O <=> CoA + (6Z,9Z,12Z)-Octadecatrienoic acid (R08181, EC 3.1.2.2)

## Pathways
Biosynthesis of unsaturated fatty acids (map01040)
Metabolic pathways (map01100)
Fatty acid metabolism (map01212)

## Classification
Lipids > FA  Fatty acyls > FA07 Fatty esters > FA0705 Fatty acyl CoAs

## Cross-references
PubChem: 5940
ChEBI: 15508
LIPIDMAPS: LMFA07050322
J-GLOBAL: J2.740.376J
